Glycine biosynthesis in Buchnera aphidicola subsp. Acyrthosiphon pisum (strain APS) (Acyrthosiphon pisum symbiotic bacterium)

Class: Amino-acid biosynthesis

Sub-pathway: glycine from L-serine
Step 1 of 1: Serine hydroxymethyltransferase, gene glyA (BU289), UniProt P57376, EC 2.1.2.1
  (6R)-5,10-methylene-5,6,7,8-tetrahydrofolate + glycine + H2O = (6S)-5,6,7,8-tetrahydrofolate + L-serine [RHEA:15481]
  Cofactors: pyridoxal 5'-phosphate
  Location: Cytoplasm
  Evidence for the pathway: by sequence model
